Organism: Vibrio parahaemolyticus serotype O3:K6 (strain RIMD 2210633)

Member: Elongation factor P, gene efp (VP2845), UniProt Q87KX9
  Location: Cytoplasm
  Function: Involved in peptide bond synthesis. Alleviates ribosome stalling that occurs when 3 or more consecutive Pro residues or the sequence PPG is present in a protein, possibly by augmenting the peptidyl transferase activity of the ribosome. Modification of Lys-34 is required for alleviation.
  Evidence for the pathway: by sequence model
Member: Elongation factor protein EfpL, gene efpL (VP1948), UniProt Q87NC0
  Location: Cytoplasm
  Function: Involved in peptide bond synthesis. Alleviates ribosome stalling at di-proline-containing sequences; in rare cases stalled nascent peptides lacking di-Pro can also be rescued.
  Evidence for the pathway: by sequence model

Pathway: polypeptide chain elongation (protein biosynthesis) in Vibrio parahaemolyticus serotype O3:K6 (strain RIMD 2210633).
